NAT10 (N-acetyltransferase 10 (GCN5-related))
Signalling relations curated in SPIKE. Organism: Homo sapiens.

Upstream: MYC activates (+) NAT10 by transcription regulation. MYC putative target genes [Zeller 2006, PMID 17093053]
Interacts with: TOP1 (Y2H) [PMID 17145710]; LYAR (IP) [PMID 17353931]